Candidate Homo sapiens genes, from OCR of the figure and alias matching: HMGCR, ABCA1, APOE, LRP1, LDLR

Caption: Cholesterol metabolism in the CNS. Cholesterol in the brain is assured by de novo biosynthesis requiring a multistep pathway. HMGCR is responsible for the conversion of HMG-CoA in MVA and represents the key and rate-limiting step. In the adult CNS, neurons reduce their own cholesterol synthesis and import this lipid from astrocytes, which secrete apoE rich-lipoproteins through ABCA1 transporters. ABCA1 and apoE transcription is elicited by LXR, whose activity is modulated by 24-OHC. Cholesterol uptake in neurons is ensured by LDLr and LRP1, particularly expressed on the cell membranes of neurons. Cholesterol excretion in the brain is mainly promoted by its conversion to 24-OHC catalyzed by CYP46. Abbreviations: 24-OHC, 24(S)-hydroxycholesterol; ABCA1, ATP-binding cassette transporter A1; apoE, apolipoprotein E; BCEC, brain capillary endothelial cells; CYP46, cholesterol 24-hydroxylase; HMGCR, 3-hydroxy-3-methylglutaryl-CoA reductase; LDLR, LDL receptor; LRP1, LDLr-related protein 1; LXR, liver X receptor; MVA, mevalonate; SR-B1, scavenger receptor class B member 1. This figure is created with BioRender.
Paper: Neurotrophins as Key Regulators of Cell Metabolism: Implications for Cholesterol Homeostasis. Mayra Colardo, et al. Int J Mol Sci. 2021 Jun;22(11):5692. PMC8198482, F2
Pathway figure: Neurotrophins as Key Regulators of Cell Metabolism: Implications for Cholesterol Homeostasis
